MNXR165602: D-lactate dehydrogenase (cytochrome)

Reaction: 2 Fe(II)-[cytochrome c] (MNXM1090057) + pyruvate (MNXM23) = 2 Fe(III)-[cytochrome c] (MNXM1090881) + (R)-lactate (MNXM1371362)
Not balanced or not checked.
EC numbers: 1.1.2.4 (D-lactate dehydrogenase (cytochrome))

The same reaction in each source database:
- Rhea 13521: (R)-lactate + 2 Fe(III)-[cytochrome c] = 2 Fe(II)-[cytochrome c] + pyruvate + 2 H(+)
